ZNF189: pathway-derived functional interactions
Reactome functional interaction network. Organism: Homo sapiens.

- ZNF189 is acted on by [expression control] SIX5.